MNXR204659: reaction in the MetaNetX namespace

Reaction: NADH + trans-Dec-2-enoyl-[acyl-carrier protein] = Decanoyl-ACP (n-C10:0ACP) + NAD(+)
Not balanced or not checked.
Compounds:
- NADH (MNXM10; chebi:57945), C21H27N7O14P2, charge -2, SMILES NC(=O)C1=CN([C@@H]2O[C@H](COP(=O)([O-])OP(=O)([O-])OC[C@H]3O[C@@H](N4C=NC5=C4N=CN=C5N)[C@H](O)[C@@H]3O)[C@@H](O)[C@H]2O)C=CC1
- trans-Dec-2-enoyl-[acyl-carrier protein] (MNXM1564106; vmhM:tdec2eACP), C21H37N2O8PS*, charge -1, SMILES [*]OP(=O)([O-])OCC(C)(C)C(O)C(=O)NCCC(=O)NCCSC(=O)C=CCCCCCCC
- Decanoyl-ACP (n-C10:0ACP) (MNXM1563944; vmhM:dcaACP), C21H39N2O8PS*, charge -1, SMILES [*]OP(=O)([O-])OCC(C)(C)C(O)C(=O)NCCC(=O)NCCSC(=O)CCCCCCCCC
- NAD(+) (MNXM8; chebi:57540), C21H26N7O14P2, charge -1, SMILES NC(=O)C1=CC=C[N+]([C@@H]2O[C@H](COP(=O)([O-])OP(=O)([O-])OC[C@H]3O[C@@H](N4C=NC5=C4N=CN=C5N)[C@H](O)[C@@H]3O)[C@@H](O)[C@H]2O)=C1

The same reaction in each source database:
- VMH EAR100x: h + Nicotinamide adenine dinucleotide - reduced + trans-Dec-2-enoyl-[acyl-carrier protein] => Nicotinamide adenine dinucleotide + Decanoyl-ACP (n-C10:0ACP)
